# secretory vesicle
Organism: Homo sapiens
Source: Ramilowski location, location

Members (90):
ACRBP, ACRV1, ADAM15, AKAP3, AMPH, ARC, ATP6V1A, ATP8A1, CAPN11, CD46, CDK16, CLK3, CLU, CNST, CPA3, CYB561, DBH, DEFA5, DMXL2, DOC2A, DTNBP1, ECRG4, EQTN, FGFRL1, GHRHR, HCK, ICA1, IL33, LGI3, NPTX1, NTS, OTOF, OVGP1, PATE4, PCSK1, PCSK2, PRG2, QSOX1, RABAC1, RACGAP1, RND2, SCAMP5, SEMA4C, SLC17A5, SLC17A6, SLC17A7, SLC17A8, SLC30A3, SLC6A17, SMPD4
SNAPIN, SPACA3, SPACA4, SPAG8, SPAG9, SPESP1, SPX, STX1A, STXBP5, SV2A, SV2B, SV2C, SVOP, SYN3, SYNGR3, SYNPR, SYP, SYT1, SYT10, SYT11, SYT12, SYT2, SYT3, SYT4, SYT5, SYT6, SYT7, SYT8, SYT9, TEX22, TMEM163, TPRG1L, TRIM36, TRIM9, TSSK1B, VAMP1, VAMP2, VEZT, VGF, ZNRF1